Organism: Saccharomyces cerevisiae S288C
EC: 2.7.7.14
General function: Involved in catalytic activity
Specific function: CTP + ethanolamine phosphate = diphosphate + CDP-ethanolamine

Reactions:
O-Phosphoethanolamine + hydron + Cytidine triphosphate => CDP-Ethanolamine + Pyrophosphate
hydron + Cytidine triphosphate + O-Phosphoethanolamine => Pyrophosphate + CDP-Ethanolamine

Pathways:
Glycerophospholipid metabolism (PW002493); Glycerophospholipid metabolism (ec00564)

Metabolites:
O-Phosphoethanolamine; Pyrophosphate; Cytidine triphosphate; CDP-Ethanolamine; hydron

Gene Ontology:
Function: catalytic activity; transferase activity; transferase activity, transferring phosphorus-containing groups; nucleotidyltransferase activity
Process: metabolic process; biosynthetic process

References:
PMID 8474454, PMID 8982874, PMID 9169869, PMID 17322287, PMID 14562106

Protein: Ethanolamine-phosphate cytidylyltransferase (MUQ1, YGR007W, UniProt P33412); also called CTP:phosphoethanolamine cytidylyltransferase, Phosphorylethanolamine transferase